RHEA:46972: 1-hydroxy-2-isopentenylcarotenoid 3,4-desaturase

Enzyme classification: EC 1.3.99.37, 1-hydroxy-2-isopentenylcarotenoid 3,4-desaturase
Equation: dihydrobisanhydrobacterioruberin + A = bisanhydrobacterioruberin + AH2
Left side:
- dihydrobisanhydrobacterioruberin: CHEBI:87161; formula C50H74O2, charge 0; SMILES CC(C)=CC[C@@H](CC/C(C)=C/C=C/C(C)=C/C=C/C(C)=C/C=C/C=C(C)/C=C/C=C(C)/C=C/C=C(C)/C=C/[C@H](CC=C(C)C)C(C)(C)O)C(C)(C)O
- A [hydrogen acceptor]: CHEBI:13193; formula R, charge 0; SMILES *
Right side:
- bisanhydrobacterioruberin: CHEBI:87121; formula C50H72O2, charge 0; SMILES CC(C)=CC[C@@H](/C=C/C(C)=C/C=C/C(C)=C/C=C/C(C)=C/C=C/C=C(C)/C=C/C=C(C)/C=C/C=C(C)/C=C/[C@H](CC=C(C)C)C(C)(C)O)C(C)(C)O
- AH2 [hydrogen donor]: CHEBI:17499; formula H2R, charge 0; SMILES [H]*[H]
Reaction SMILES (left to right): CC(C)=CC[C@@H](CC/C(C)=C/C=C/C(C)=C/C=C/C(C)=C/C=C/C=C(C)/C=C/C=C(C)/C=C/C=C(C)/C=C/[C@H](CC=C(C)C)C(C)(C)O)C(C)(C)O.*>>CC(C)=CC[C@@H](/C=C/C(C)=C/C=C/C(C)=C/C=C/C(C)=C/C=C/C=C(C)/C=C/C=C(C)/C=C/C=C(C)/C=C/[C@H](CC=C(C)C)C(C)(C)O)C(C)(C)O.[H]*[H]
Status: approved, chemically balanced.
Cross-references: MetaCyc RXN-16704

Enzymes curated in Swiss-Prot (1 proteins, 1 organisms):
- Haloarcula japonica (strain ATCC 49778 / DSM 6131 / JCM 7785 / NBRC 101032 / NCIMB 13157 / TR-1): crtD, Carotenoid 3,4-desaturase (A0A0A1GKA2; experimental; PMID:25712483)

Literature: PMID:25712483
